MNXR203809: reaction in the MetaNetX namespace

Reaction: (9Z,11E)-12-(1'-hydroxy-3'Z-hexenyloxy)-dodecadienoate = (13S)-hydroperoxy-(9Z,11E,15Z)-octadecatrienoate
Mass and charge balanced.
Compounds:
- (9Z,11E)-12-(1'-hydroxy-3'Z-hexenyloxy)-dodecadienoate (MNXM1412827; chebi:233514), C18H29O4, charge -1, SMILES CC/C=C\CC(O)O/C=C/C=C\CCCCCCCC(=O)[O-]
- (13S)-hydroperoxy-(9Z,11E,15Z)-octadecatrienoate (MNXM732341; chebi:58757), C18H29O4, charge -1, SMILES CC/C=C\C[C@@H](/C=C/C=C\CCCCCCCC(=O)[O-])OO

The same reaction in each source database:
- Rhea 83919: (13S)-hydroperoxy-(9Z,11E,15Z)-octadecatrienoate = (9Z,11E)-12-(1'-hydroxy-3'Z-hexenyloxy)-dodecadienoate
